MNXR160822: Phosphatidylinositol specific phospholipase C (16:1(9Z)/16:1(9Z))

Reaction: 1-Phosphatidyl-1D-myo-inositol 4,5-bisphosphate(16:1(9Z)/16:1(9Z)) + H2O = 1D-myo-inositol 1,4,5-trisphosphate + 1,2-Diacyl-sn-glycerol (dihexadec-9-enoyl, n-C16:1)
Not balanced or not checked.

The same reaction in each source database:
- BiGG PIPLC_HDE_HDE_c (Phosphatidylinositol specific phospholipase C (16:1(9Z)/16:1(9Z))): 1,2-Diacyl-sn-glycerol (dihexadec-9-enoyl, n-C16:1) + H+ + 1D myo Inositol 1 4 5 trisphosphate C6H9O15P3 = H2O H2O + 1-Phosphatidyl-1D-myo-inositol 4,5-bisphosphate(16:1(9Z)/16:1(9Z))
